Organism: Halobacterium salinarum (strain ATCC 29341 / DSM 671 / R1)

Sub-pathway: sn-glycerol 3-phosphate from glycerol
Step 1 of 1: Glycerol kinase, gene glpK (OE_3762R), UniProt B0R6S2, EC 2.7.1.30
  glycerol + ATP = sn-glycerol 3-phosphate + ADP + H(+) [RHEA:21644]
  Evidence for the pathway: by sequence model

Sub-pathway: glycerone phosphate from sn-glycerol 3-phosphate (anaerobic route)
Step 1 of 1: Probable anaerobic glycerol-3-phosphate dehydrogenase subunit B, gene glpB (OE_3764F), UniProt B0R6S4, EC 1.1.5.3
  a quinone + sn-glycerol 3-phosphate = dihydroxyacetone phosphate + a quinol [RHEA:18977]
  Cofactors: FMN
  Evidence for the pathway: by sequence model

Pathway: glycerol degradation via glycerol kinase pathway (polyol metabolism) in Halobacterium salinarum (strain ATCC 29341 / DSM 671 / R1).
